Dephosphorylation by PTP61F phosphatases

Organism: Drosophila melanogaster
Source: Reactome R-DME-210688

Spatzle (SPZ) dimer binding leads to Toll (TL) receptor homodimerisation and activation.
References, PMID: 16794031

Part of: JAK/STAT pathway
Contains the pathways:
- STAT92E dimer dephosphorylated in the nucleus and transported to the cytosol

Steps (the source gives no order):

(1) Phosphorylated HOP is dephosphorylated by PTP61F isoform 1
Equation: Phospho HOP:DOME:UPD:DOME:Phospho HOP [plasma membrane] → HOP:DOME:UPD:DOME:HOP [plasma membrane] + 2 Pi [cytosol]
Enzyme or catalyst: PTP61F isoform 1 [cytosol], protein tyrosine phosphatase activity (EC 3.1.3.48)
The Janus tyrosine kinase, Hopscotch (HOP) is dephosphorylated in the cytosol by the protein tyrosine phosphatase, PTP61F isoform 1.
Where:
  Phospho HOP:DOME:UPD:DOME:Phospho HOP = complex of UPD, 2 DOME, 2 Phospho HOP
  UPD = any of OS (upd1), UPD2, UPD3
  Phospho HOP: with phosphorylated residue
  HOP:DOME:UPD:DOME:HOP = complex of 2 HOP, UPD, 2 DOME
References, PMID: 8463208, 16055650, 16094372
Follows, from another pathway: Activated HOP is autophosphorylated and/or transphosphorylated (in Formation of the activated receptor complex)
Leads on, in another pathway, to: Activated HOP is autophosphorylated and/or transphosphorylated (in Formation of the activated receptor complex)

(2) Phosphorylated STAT92E dimer is dephosphorylated by PTP61F isoform 1
Equation: Phospho STAT92E dimer → 2 STAT92E + 2 Pi
Location: cytosol
Enzyme or catalyst: PTP61F isoform 1, protein tyrosine phosphatase activity (EC 3.1.3.48)
In the cytosol, phosphorylated STAT92E dimer is dephosphorylated on Tyr711 by the protein tyrosine phosphatase, PTP61F isoform 1.
Where:
  Phospho STAT92E dimer = complex of 2 Phospho STAT92E
  Phospho STAT92E: with O4'-phospho-L-tyrosine at 711
References, PMID: 8463208, 16055650, 16094372
Follows, from another pathway: Phosphorylated STAT92E dissociates from HOP and DOME and dimerises (in Formation of the activated STAT92E dimer and transport to the nucleus)
Leads on, in another pathway, to: STAT92E binds to phosphorylated HOP and phosphorylated DOME (in Formation of the activated STAT92E dimer and transport to the nucleus)

Participating genes (sub-pathways included) (7): Ptp61F, Stat92E, dome, hop, upd1, upd2, upd3